Pathway figure: Entner-Doudoroff Pathway Is an Essential Metabolic Route for Methylotuvimicrobium buryatense 5GB1C
Paper: The Entner-Doudoroff Pathway Is an Essential Metabolic Route for Methylotuvimicrobium buryatense 5GB1C. Lian He, et al. Appl Environ Microbiol. 2021 Feb;87(3):e02481-20. PMC7848903, F1

Caption: The Entner-Doudoroff pathway in M. buryatense 5GB1C. (a) Schematic representation of simplified central metabolism of M. buryatense 5GB1C in which F6P is the metabolic branch point connecting the RuMP cycle, the ED pathway, and the EMP pathway. In the ED pathway, Edd catalyzes dehydration of 6PG to form KDPG, and Eda catalyzes cleavage of KDPG to form GAP and PYR. M. buryatense 5GB1C uses pyrophosphate (PPi)-dependent F6P 1-phosphotransferase to convert F6P to FBP instead of phosphofructokinase (). In addition, one PPi corresponds to one-third ATP (, ). Therefore, 3.67 ATP and 2 NADH are generated via the EMP pathway, assuming one F6P molecule is completely oxidized to two pyruvate molecules. Through the ED pathway, 2 ATP, 1 NADH, and 1 NADPH are generated per F6P molecule. (b) Genomic locus organization of edd-eda-gltA in the WT strain. 3PG, 3-phosphoglycerate; 6PG, 6-phosphogluconate; edd, gene encoding 6-phosphogluconate dehydratase; eda, gene encoding 2-keto-3-deoxy-6-phosphogluconate aldolase; F6P, fructose-6-phosphate; FBP, fructose 1,6-bisphosphate; G6P, glucose-6-phosphate; GAP, glyceraldehyde 3-phosphate; KDPG, 2-keto-3-deoxy-phosphogluconate; PPi, pyrophosphate; PYR, pyruvate.
